EC 2.3.2.2: gamma-glutamyltransferase (BRENDA) (part 1 of 15)
Reaction: a (5-L-glutamyl)-peptide + an amino acid = a peptide + a 5-L-glutamyl amino acid
Class: Transferases > Acyltransferases > Aminoacyltransferases
Synonyms: (5-L-glutamyl) peptide: amino-acid 5-glutamyl transferase, alpha-glutamyl transpeptidase, At1g69820, At4g29210, At4g39640, At4g39650, gamma glutamyl transferase, gamma-glutamyl peptidyltransferase, gamma-glutamyl transferase, gamma-glutamyl transferase 5, gamma-glutamyl transferases, gamma-glutamyl transpeptidase, gamma-glutamyl transpeptidase 4, gamma-glutamyl transpeptidase-1, gamma-glutamyltranspeptidase, gamma-GPT, gamma-GT, gamma-GTase, gamma-GTP, gammaGT, GGT, GGT A, GGT I, GGT-1, GGT1, GGT2, GGT3, GGT4, GGT5, GGTII protein, GGTLA1, glutamyl transpeptidase, glutamyltransferase, gamma-, L-gamma-glutamyl transpeptidase, L-gamma-glutamyltransferase, L-glutamyltransferase
BRENDA pathways: glutamate and glutamine metabolism; glutathione metabolism
KEGG pathways: Alanine, aspartate and glutamate metabolism; Cyanoamino acid metabolism; Glutathione metabolism; Taurine and hypotaurine metabolism
MetaCyc pathways: L-asparagine biosynthesis III (tRNA-dependent); L-citrulline biosynthesis; L-glutamate biosynthesis I; L-glutamine degradation I; ammonia assimilation cycle III; aniline degradation; gamma-glutamyl cycle; glutaminyl-tRNAgln biosynthesis via transamidation; glutathione degradation (DUG pathway); glutathione-mediated detoxification I; glutathione-mediated detoxification II; hypoglycin biosynthesis; leukotriene biosynthesis; peptido-conjugates in tissue regeneration biosynthesis

Protein in Homo sapiens: studied in [Yoshida 1990, Arai 1990, Sugimoto 1984, Vesely 1984, Rambabu 1982, Masuike 1982, Echetebu 1982, Tsuji 1980, Shaw 1983a, Wahlefeld 1983, Shaw 1983b, Takahashi 1981, Miller 1976, Tate 1977, Yamashita 1989, Abe 1991, Huseby 1977, Indirani 1977, Minato 1979, Ikeda 1995, Ikeda 1996, Sener 2005, Corti 2005, Iciek 2007, Keillor 2005]; studied in [Khedmat 2007, do Amaral 2008, Franzini 2008a, Laskaj 2007, Fraser 2007a, Strasak 2008a, Giral 2008, Shankar 2008, Caliskan 2008, Franzini 2008b, Han 2007, Strasak 2008b, Shankar 2007, Song 2007, Lim 2007, Steinmetz 2007, Salvagno 2008, Lippi 2007, Fukushima 2008, Pompella 2007, Lee 2008a, Andre 2007, Botton 2007, Kang 2007, Iwasaki 2008]; studied in [Hashimoto 2008, Lee 2008b, Sattar 2008, Rinck 2007, Giommarelli 2008, Lee 2008c, Bidel 2008, Langford 2007, Kwiecien 2007, Takigawa 2008, Fraser 2007b, Hu 2008, Strasak 2008c, Emdin 2008, Yavuz 2008, Corti 2008, Bozbas 2008, Caliskan 2007, Bergmann 2007, Harasymiw 2007, Kim 2007, Saijo 2008, Simao 2008, Trachtenberg 2008, Puukka 2007]; studied in [Souza 2008, Wannamethee 2008, Reuter 2009, Franzini 2009, Giommarelli 2009, King 2009, Corti 2009, Hanigan 2015, Fornaciari 2014, Wisnewski 2016]; 6 isoforms in hepatic cellular carcinoma [Ohta 1993]; GGT1 (P19440) [Storozhenko 2002, West 2011, Balakrishna 2014a, Kamiyama 2016, Watanabe 2017]; GGT1 (P19440), GGT5 (P36269) (GGT1 (P19440): precursor; GGT5 (P36269): precursor) [Heisterkamp 2008]; patients with coronary artery disease [Demircan 2009]; cohort study on construction workers [Claessen 2010]; GGT1 (P19440) (GGT1 (P19440): isoform GGT1) [Wickham 2011]; GGT1 (P19440) (GGT1) [Milito 2019]
Reaction and mechanism in Homo sapiens: a (5-L-glutamyl)-peptide + an amino acid = a peptide + a 5-L-glutamyl amino acid (active site on small subunit) [Shaw 1983a]; a (5-L-glutamyl)-peptide + an amino acid = a peptide + a 5-L-glutamyl amino acid (structure) [Yamashita 1989]; a (5-L-glutamyl)-peptide + an amino acid = a peptide + a 5-L-glutamyl amino acid (kinetic study) [Ikeda 1996]; a (5-L-glutamyl)-peptide + an amino acid = a peptide + a 5-L-glutamyl amino acid (the enzyme binds glutathione as donor substrate and initially forms a gamma-glutamyl enzyme that can then react with a water molecule or an acceptor substrate (usually an amino acid or a dipeptide) to form glutamate or a product containing a new gamma-glutamyl isopeptide bond, respectively, thus regenerating the free enzyme) [Keillor 2005]; a (5-L-glutamyl)-peptide + an amino acid = a peptide + a 5-L-glutamyl amino acid (in the human enzyme, a specific residue in the Cys-Gly binding site plays a critical role in recognizing the Cys-Gly moiety or the acceptor molecules by interacting with the C-terminal carboxy group, whereas the Cys side chain and the Cys-Gly amide bond are not recognized significantly) [Han 2007]
Natural substrates and products in Homo sapiens: glutathione + an amino acid -> L-cysteinylglycine + a 5-L-glutamyl-amino acid (involved in 5-L-glutamyl cycle of glutathione metabolism) [Shaw 1983a]; S-thiolating activity of membrane gamma-glutamyltransferase, the formation of CG-containing mixed disulfides may have a regulatory function, similar to the case of S-glutathionylation [Corti 2005]; intracellular effects of the soluble enzyme: supply of precursor amino acids for GSH resynthesis, modulation of protein S-thiolation status (S-glutathionylation, S-cysteyl-glycylation), redox effects on propliferative/apoptotic balance. Extracellular effects: consumption of GSH and generation of cysteinyl-glycine, reduction of metal cations (e.g. iron, including transferrin- and ferritin-bound iron) and stimulation of metal redox-cycling, thiol oxidation and modulation of S-thiolation status of extracellular proteins, promotion of oxidative processes (e.g. lipid peroxidation), catabolism of S-nitroso-glutathione, metabolism of leukotriene C4 to leukotriene D4 [Pompella 2007]; contribution of GGT in the mechanisms of drug resistance [Giommarelli 2008]; GGT1 hydrolyzes and transfers gamma-glutamyl moieties from glutathione and other gamma-glutamyl compounds to acceptors. It has a critical function in the metabolism of glutathione and in the conversion of the leukotriene LTC4 to LTD4 [Heisterkamp 2008]; using human BEAS-2B cells transfected with GGT cDNA, as well as wild-type cells exposed to ELF-like GGT concentrations, shows that much higher (5-10 fold) levels of ascorbic acid accumulates in the presence of GSH and active gamma-glutamyltransferase [Corti 2008]; in vivo, the primary reaction catalyzed by gamma-glutamyl transpeptidase is the hydrolysis reaction, in which water, rather than amino acids, acts as the acceptor molecule during the cleavage of the gamma-glutamyl bond of glutathione [West 2011]; (5-L-glutamyl)-peptide + an amino acid -> peptide + a 5-L-glutamyl amino acid [Balakrishna 2014a, Fornaciari 2014]; a (5-L-glutamyl)-peptide + an amino acid -> a peptide + a 5-L-glutamyl amino acid [Kamiyama 2016, Watanabe 2017, Milito 2019]; GGT is an extracellular enzyme and catalyzes the cleavage of the gamma-glutamyl amide bond of glutathione by a modified ping-pong mechanism via a gamma-glutamyl-enzyme ester intermediate to transfer the c-glutamyl group to water (hydrolysis) or amino acids and peptides (transpeptidation) [Kamiyama 2016]
Substrates and products in Homo sapiens: (5-L-glutamyl)-peptide + acceptor + H+ -> peptide + 5-L-glutamyl amino acid [Yoshida 1990, Arai 1990, Sugimoto 1984, Vesely 1984, Rambabu 1982, Masuike 1982, Echetebu 1982, Tsuji 1980, Wahlefeld 1983, Takahashi 1981, Miller 1976, Yamashita 1989, Abe 1991, Huseby 1977, Ohta 1993, Ikeda 1995, Ikeda 1996]; 5-L-glutamyl 3-carboxy-4-nitroanilide + glycylglycine -> 5-L-glutamyl-glycylglycine + 3-carboxy-4-nitroaniline [Yoshida 1990, Shaw 1983b]; 5-L-glutamyl-3-carboxy-4-nitroanilide + glycylglycine -> 5-L-glutamyl-glycylglycine + 3-carboxy-4-nitroaniline [Yoshida 1990, Shaw 1983a, Wahlefeld 1983, Shaw 1983b]; 5-L-glutamyl-4-nitroanilide + glycylglycine -> 4-nitroaniline + 5-L-glutamylglycylglycine [Vesely 1984, Takahashi 1981, Miller 1976, Tate 1977, Huseby 1977, Indirani 1977, Minato 1979, Ohta 1993, Ikeda 1995, Ikeda 1996, Sener 2005]; 5-L-glutamyl-4-nitroanilide + L-alanine -> 4-nitroaniline + 5-L-glutamyl-L-alanine [Vesely 1984, Tate 1977]; 5-L-glutamyl-4-nitroanilide + L-cystine -> 4-nitroaniline + 5-L-glutamyl-L-cystine [Vesely 1984, Shaw 1983a]; 5-L-glutamyl-4-nitroanilide + L-glutamine -> 4-nitroaniline + 5-L-glutamyl-L-glutamine [Vesely 1984, Miller 1976, Tate 1977, Indirani 1977]; 5-L-glutamyl-4-nitroanilide + L-methionine -> 4-nitroaniline + 5-L-glutamyl-L-methionine [Vesely 1984, Tate 1977]; 5-L-glutamyl-4-nitroanilide + 5-L-glutamyl-4-nitroanilide -> 5-L-glutamyl-5-L-glutamyl-4-nitroanilide + 4-nitroaniline (autotranspeptidase) [Rambabu 1982]; 5-L-glutamyl-4-nitroanilide + glycylglycine -> 4-nitroaniline + 5-L-glutamylglycylglycine (GGT activity) [Rambabu 1982]; 5-L-glutamyl-4-nitroanilide + L-cystine -> 4-nitroaniline + 5-L-glutamyl-L-cystine (best acceptor, low molecular weight enzyme variant) [Rambabu 1982]; 5-L-glutamyl-4-nitroanilide + L-glutamine -> 4-nitroaniline + 5-L-glutamyl-L-glutamine (best acceptor, high molecular weight enzyme variant) [Rambabu 1982]; 5-L-glutamyl-4-nitroanilide + L-glutamine -> 4-nitroaniline + 5-L-glutamyl-L-glutamine (best acceptor) [Rambabu 1982]; (5-L-glutamyl)-peptide + acceptor + H+ -> peptide + 5-L-glutamyl amino acid (donor: 5-L-Glu-3-sulfonic-4-nitroanilide) [Shaw 1983a]; (5-L-glutamyl)-peptide + acceptor + H+ -> peptide + 5-L-glutamyl amino acid (donor: GSH S-substituted derivatives) [Shaw 1983a]; (5-L-glutamyl)-peptide + acceptor + H+ -> peptide + 5-L-glutamyl amino acid (Glu-donor is 5-L-Glu-4-nitroanilide) [Shaw 1983a, Tate 1977]; (5-L-glutamyl)-peptide + acceptor + H+ -> peptide + 5-L-glutamyl amino acid (acceptors are amino acids or dipeptides) [Shaw 1983a, Tate 1977]
Substrates and products in Homo sapiens: (5-L-glutamyl)-peptide + acceptor + H+ -> peptide + 5-L-glutamyl amino acid (donor: 5-L-Glu-naphthylamide) [Shaw 1983a]; (5-L-glutamyl)-peptide + acceptor + H+ -> peptide + 5-L-glutamyl amino acid (acceptor specificity, overview) [Shaw 1983a, Tate 1977, Indirani 1977]; (5-L-glutamyl)-peptide + acceptor + H+ -> peptide + 5-L-glutamyl amino acid (Glu-donor is GSH) [Shaw 1983a, Tate 1977]; 5-L-glutamyl-4-nitroanilide + glycylglycine -> 4-nitroaniline + 5-L-glutamylglycylglycine (best acceptor) [Shaw 1983a]; glutathione + acceptor -> cysteinylglycine + 5-L-glutamyl-acceptor [Shaw 1983a, Tate 1977]; 5-L-glutamyl 3-carboxy-4-nitronailide + glycylglycine -> 5-amino-2-nitrobenzoic acid + 5-L-glutamylglycylglycine [Wahlefeld 1983]; 5-L-glutamyl-3-carboxy-4-nitroanilide + 5-L-glutamyl-3-carboxy-4-nitroanilide -> 5-L-glutamyl-5-L-glutamyl-3-carboxy-4-nitroanilide + 3-carboxy-4-nitroaniline [Wahlefeld 1983, Shaw 1983b]; (5-L-glutamyl)-peptide + acceptor + H+ => peptide + 5-L-glutamyl amino acid (donor binding site reacts with L- and to a lesser extent D-enantiomer) [Shaw 1983b]; (5-L-glutamyl)-peptide + acceptor + H+ => peptide + 5-L-glutamyl amino acid (strict L-stereospecificity of 5-Glu-acceptor site) [Shaw 1983b]; 5-D-glutamyl 3-carboxy-4-nitroanilide + glycylglycine -> 5-D-glutamyl-glycylglycine + 3-carboxy-4-nitroaniline [Shaw 1983b]; 5-L-glutamyl 3-carboxy-4-nitroanilide + glucana => 5-amino-2-nitrobenzoic acid + N-(3-carboxy-4-nitrophenyl)-L-glutaminyl-L-glutamic acid [Shaw 1983b]; 5-L-glutamyl 3-carboxy-4-nitronailide + glycylglycine => 5-amino-2-nitrobenzoic acid + 5-L-glutamylglycylglycine [Shaw 1983b]; 5-L-glutamyl-4-nitroanilide + glycylglycine => 4-nitroaniline + 5-L-glutamylglycylglycine [Shaw 1983b]; L-Glu-4-nitroanilide + glutathione -> 4-nitroaniline + 5-L-glutamyl-glutathione [Takahashi 1981, Miller 1976, Huseby 1977, Indirani 1977, Ikeda 1995, Ikeda 1996]; glutathione + H2O -> L-cysteinylglycine + L-glutamate (hydrolase reaction, concurrent to (auto-)transpeptidation) [Miller 1976]; (5-L-glutamyl)-peptide + acceptor + H+ -> peptide + 5-L-glutamyl amino acid (donor: S-acetophenoneglutathione) [Tate 1977]; (5-L-glutamyl)-peptide + acceptor + H+ -> peptide + 5-L-glutamyl amino acid (donor: S-acetylglutathione) [Tate 1977]; 5-L-glutamyl-4-nitroanilide + L-asparagine -> 4-nitroaniline + 5-L-glutamyl-L-asparagine [Tate 1977]; 5-L-glutamyl-4-nitroanilide + L-glutamate -> 4-nitroaniline + 5-L-glutamyl-L-glutamate [Tate 1977]

References:
[Yoshida 1990] Yoshida, K.I.; Arai, K.; Kobayashi, N.; Saitoh, H. Purification and properties of gamma-glutamyl transpeptidase from human testis (1990), Andrologia, 22, 239-246.
[Arai 1990] Arai, K.; Yoshida, K.; Komoda, T.; Sakagishi, Y. Comparative studies on the properties of purified gamma-glutamyl transferase from human reproductive system and the kidney (1990), Clin. Biochem., 23, 105-112.
[Sugimoto 1984] Sugimoto, M.; Yamaguchi, N.; Keiichi, K. Characterization of gamma-GTP in a human pancreatic cancer cell line (1984), Gastroenterol. Jpn., 19, 227-231.
[Vesely 1984] Vesely, J.; Cernoch, M. Solubilization and some properties of gamma-glutamyltransferase from human brain microvessels (1984), Neurochem. Res., 9, 927-934.
[Rambabu 1982] Rambabu, K.; Pattabiraman, T.N. Studies on the properties of the variants of gamma-glutamyl transpeptidase in human urine (1982), J. Biosci., 4, 287-294.
[Masuike 1982] Masuike, M.; Ogawa, M.; Kosaki, G.; Minamiura, N.; Yamamoto, T. Purification and characterization of gamma-glutamyl transpeptidase from human pancreas (1982), Enzyme, 27, 163-170.
[Echetebu 1982] Echetebu, Z.O.; Moss, D.W. Multiple forms of human gamma-glutamyltransferase: preparation and characterization of different molecular weight fractions (1982), Enzyme, 27, 1-8.
[Tsuji 1980] Tsuji, A.; Matsuda, Y.; Katunuma, N. Characterization of human serum gamma-glutamyltranspeptidase (1980), Clin. Chim. Acta, 104, 361-364.
[Shaw 1983a] Shaw, L.M. gamma-Glutamyltransferase. (gamma-Glutamyl)-peptide:amino acid gamma-glutamyltransferase, EC 2.3.2.2. 1. General (1983), Methods Enzym. Anal. , 3rd Ed. (Bergmeyer, H. U. , ed. ), 3, 349-352.
[Wahlefeld 1983] Wahlefeld, A.W.; Bergmeyer, H.U. gamma-Glutamyltransferase. (gamma-Glutamyl)-peptide:amino acid gamma-glutamyltransferase, EC 2.3.2.2. 2. Routine method (1983), Methods Enzym. Anal. , 3rd Ed. (Bergmeyer, H. U. , ed. ), 3, 352-356.
[Shaw 1983b] Shaw, L.M.; Stromme, J.H. gamma-Glutamyltransferase. (gamma-Glutamyl)-peptide:amino acid gamma-glutamyltransferase, EC 2.3.2.2. 3. IFCC reference method (provisional) (1983), Methods Enzym. Anal. , 3rd Ed. (Bergmeyer, H. U. , ed. ), 3, 357-364.
[Takahashi 1981] Takahashi, S.; Zukin, R.S.; Steinman, H.M. gamma-Glutamyl transpeptidase from WI-38 fibroblasts: purification and active site modification studies (1981), Arch. Biochem. Biophys., 207, 87-95.
[Miller 1976] Miller, S.P.; Awasthi, Y.C.; Srivastava, S.K. Studies of human kidney gamma-glutamyl transpeptidase. Purification and structural, kinetic and immunological properties (1976), J. Biol. Chem., 251, 2271-2278.
[Tate 1977] Tate, S.S.; Ross, M.E. Human kidney gamma-glutamyl transpeptidase. Catalytic properties, subunit structure, and localization of the gamma-glutamyl binding site on the light subunit (1977), J. Biol. Chem., 252, 6042-6045.
[Yamashita 1989] Yamashita, K.; Totani, K.; Iwaki, Y.; Takamisawa, I.; Tateishi, N.; Higashi, T.; Sakamoto, Y.; Kobata, A. Comparative study of the sugar chains of gamma-glutamyltranspeptidases purified from human hepatocellular carcinoma and from human liver (1989), J. Biochem., 105, 728-735.
[Abe 1991] Abe, S.; Kochi, H.; Hiraiwa, K. Purification and immunological characterization of a new form of gamma-glutamyltransferase of human semen (1991), Biochim. Biophys. Acta, 1077, 259-264.
[Huseby 1977] Huseby, N. Purification and some properties of gamma-glutamyltransferase from human liver (1977), Biochim. Biophys. Acta, 483, 46-56.
[Indirani 1977] Indirani, N.; Hill, P.G. Partial purification and some properties of gamma-glutamyl transpeptidase from human bile (1977), Biochim. Biophys. Acta, 483, 57-62.
[Minato 1979] Minato, S. Isolation of anthglutin, an inhibitor of gamma-glutamyl transpeptidase from Penicillum oxalicum (1979), Arch. Biochem. Biophys., 192, 235-240.
[Ohta 1993] Ohta, H.; Sawabu, N.; Kawakami, H.; Watanabe, H.; Ozaki, K.; Toya, D.; Hattori, N. Characterization of g-glutamyltranspeptidase from human hepatocellular carcinoma, compared with enzymes from normal liver and cirrhotic liver (1993), Clin. Chim. Acta, 214, 83-92.
[Ikeda 1995] Ikeda, Y.; Fujii, J.; Taniguchi, N.; Meister, A. Expression of an active glycosylated human gamma-glutamyl transpeptidase mutant that lacks a membrane anchor domain (1995), Proc. Natl. Acad. Sci. USA, 92, 126-130.
[Ikeda 1996] Ikeda, Y.; Fujii, J.; Taniguchi, N. Effects of substitutions of the conserved histidine residues in human gamma-glutamyl transpeptidase (1996), J. Biochem., 119, 1166-1170.
[Storozhenko 2002] Storozhenko, S.; Belles-Boix, E.; Babiychuk, E.; Herouart, D.; Davey, M.W.; Slooten, L.; Van Montagu, M.; Inze, D.; Kushnir, S. gamma-Glutamyl transpeptidase in transgenic tobacco plants. Cellular localization, processing, and biochemical properties (2002), Plant Physiol., 128, 1109-1119.
[Sener 2005] Sener, A.; Yardimci, T. Activity determination, kinetic analyses and isoenzyme identification of gamma glutamyltransferase in human neutrophils (2005), J. Biochem. Mol. Biol., 38, 343-349.
[Corti 2005] Corti, A.; Paolicchi, A.; Franzini, M.; Dominici, S.; Casini, A.F.; Pompella, A. The S-thiolating activity of membrane gamma-glutamyltransferase: formation of cysteinyl-glycine mixed disulfides with cellular proteins and in the cell microenvironment (2005), Antioxid. Redox Signal., 7, 911-918.
[Iciek 2007] Iciek, M.; Chwatko, G.; Rokita, H.; Bald, E.; Wlodek, L. The effects of modulation of gamma-glutamyl transpeptidase activity in HepG2 cells on thiol homeostasis and caspase-3-activity (2007), Biochim. Biophys. Acta, 1773, 201-208.
[Keillor 2005] Keillor, J.W.; Castonguay, R.; Lherbet, C. gamma-Glutamyl transpeptidase substrate specificity and catalytic mechanism (2005), Methods Enzymol., 401, 449-467.
[Khedmat 2007] Khedmat, H.; Fallahian, F.; Abolghasemi, H.; Hajibeigi, B.; Attarchi, Z.; Alaeddini, F.; Holisaz, M.T.; Pourali, M.; Sharifi, S.; Zarei, N. Serum gamma-glutamyltransferase, alanine aminotransferase, and aspartate aminotransferase activity in Iranian healthy blood donor men (2007), World J. Gastroenterol., 13, 889-894.
[do Amaral 2008] do Amaral, R.A.; Malbergier, A. Effectiveness of the CAGE questionnaire, gamma-glutamyltransferase and mean corpuscular volume of red blood cells as markers for alcohol-related problems in the workplace (2008), Addict. Behav., 33, 772-781.
[Franzini 2008a] Franzini, M.; Bramanti, E.; Ottaviano, V.; Ghiri, E.; Scatena, F.; Barsacchi, R.; Pompella, A.; Donato, L.; Emdin, M.; Paolicchi, A. A high performance gel filtration chromatography method for gamma-glutamyltransferase fraction analysis (2008), Anal. Biochem., 374, 1-6.
[Laskaj 2007] Laskaj, R.; Dodig, S.; Slavica, D.; Cepelak, I.; Kuzman, I. gamma-Glutamyltransferase activity and total antioxidant status in serum and platelets of patients with community-acquired pneumonia (2007), Arch. Med. Res., 38, 424-431.
[Fraser 2007a] Fraser, A.; Harris, R.; Sattar, N.; Ebrahim, S.; Smith, G.D.; Lawlor, D.A. gamma-Glutamyltransferase is associated with incident vascular events independently of alcohol intake: analysis of the British womens heart and health study and meta-analysis (2007), Arterioscler. Thromb. Vasc. Biol., 27, 2729-2735.
[Strasak 2008a] Strasak, A.M.; Kelleher, C.C.; Klenk, J.; Brant, L.J.; Ruttmann, E.; Rapp, K.; Concin, H.; Diem, G.; Pfeiffer, K.P.; Ulmer, H.; Ulmer, H. Longitudinal change in serum gamma-glutamyltransferase and cardiovascular disease mortality: a prospective population-based study in 76,113 Austrian adults (2008), Arterioscler. Thromb. Vasc. Biol., 28, 1857-1865.
[Giral 2008] Giral, P.; Jacob, N.; Dourmap, C.; Hansel, B.; Carrie, A.; Bruckert, E.; Girerd, X.; Chapman, M.J. Elevated gamma-glutamyltransferase activity and perturbed thiol profile are associated with features of metabolic syndrome (2008), Arterioscler. Thromb. Vasc. Biol., 28, 587-593.
[Shankar 2008] Shankar, A.; Li, J.; Klein, B.E.; Javier Nieto, F.; Klein, R. Serum gamma-glutamyltransferase level and peripheral arterial disease (2008), Atherosclerosis, 199, 102-109.
[Caliskan 2008] Caliskan, M.; Erdogan, D.; Gullu, H.; Muderrisoglu, H. Higher serum gamma-glutamyltransferase levels are independently associated with impaired coronary microvascular function in patients with dilated cardiomyopathy (2008), Atherosclerosis, 201, 163-167.
[Franzini 2008b] Franzini, M.; Corti, A.; Martinelli, B.; Del Corso, A.; Emdin, M.; Parenti, G.F.; Glauber, M.; Pompella, A.; Paolicchi, A. gamma-Glutamyltransferase activity in human atherosclerotic plaques - biochemical similarities with the circulating enzyme (2008), Atherosclerosis, 202, 119-127.
[Han 2007] Han, L.; Hiratake, J.; Kamiyama, A.; Sakata, K. Design, synthesis, and evaluation of gamma-phosphono diester analogues of glutamate as highly potent inhibitors and active site probes of gamma-glutamyl transpeptidase (2007), Biochemistry, 46, 1432-1447.
[Strasak 2008b] Strasak, A.M.; Rapp, K.; Brant, L.J.; Hilbe, W.; Gregory, M.; Oberaigner, W.; Ruttmann, E.; Concin, H.; Diem, G.; Pfeiffer, K.P.; Ulmer, H.; Ulmer, H. Association of gamma-glutamyltransferase and risk of cancer incidence in men: a prospective study (2008), Cancer Res., 68, 3970-3977.
[Shankar 2007] Shankar, A.; Li, J. Association between serum gamma-glutamyltransferase level and prehypertension among US adults (2007), Circ. J., 71, 1567-1572.
[Song 2007] Song, S.H.; Kwak, I.S.; Kim, Y.J.; Kim, S.J.; Lee, S.B.; Lee, D.W.; Lee, B.E. Can gamma-glutamyltransferase be an additional marker of arterial stiffness? (2007), Circ. J., 71, 1715-1720.
[Lim 2007] Lim, J.S.; Lee, D.H.; Park, J.Y.; Jin, S.H.; Jacobs, D.R. A strong interaction between serum gamma-glutamyltransferase and obesity on the risk of prevalent type 2 diabetes: results from the third national health and nutrition examination survey (2007), Clin. Chem., 53, 1092-1098.
[Steinmetz 2007] Steinmetz, J.; Schiele, F.; Gueguen, R.; Ferard, G.; Henny, J.; Henny, J. Standardization of gamma-glutamyltransferase assays by intermethod calibration. Effect on determining common reference limits (2007), Clin. Chem. Lab. Med., 45, 1373-1380.
[Salvagno 2008] Salvagno, G.L.; Lippi, G.; Montagnana, M.; Brocco, G.; Guidi, G.C. Non-homogeneous separation of triglycerides, gamma-glutamyltransferase, C-reactive protein and lactate dehydrogenase after centrifugation of lithium-heparin tubes (2008), Clin. Chem. Lab. Med., 46, 1180-1182.
[Lippi 2007] Lippi, G.; Targher, G.; Montagnana, M.; Salvagno, G.L.; Guidi, G.C. Relationship between gamma-glutamyltransferase, lipids and lipoprotein(a) in the general population (2007), Clin. Chim. Acta, 384, 163-166.
[Fukushima 2008] Fukushima, Y.; Seo, T.; Hashimoto, N.; Higa, Y.; Ishitsu, T.; Nakagawa, K. Glutathione-S-transferase (GST) M1 null genotype and combined GSTM1 and GSTT1 null genotypes are risk factors for increased serum gamma-glutamyltransferase in valproic acid-treated patients (2008), Clin. Chim. Acta, 389, 98-102.
[Pompella 2007] Pompella, A.; Corti, A.; Paolicchi, A.; Giommarelli, C.; Zunino, F. gamma-Glutamyltransferase, redox regulation and cancer drug resistance (2007), Curr. Opin. Pharmacol., 7, 360-366.
[Lee 2008a] Lee, M.Y.; Koh, S.B.; Koh, J.H.; Nam, S.M.; Shin, J.Y.; Shin, Y.G.; Kong, I.D.; Ryu, S.Y.; Lee, T.Y.; Park, J.K.; Chung, C.H. Relationship between gamma-glutamyltransferase and metabolic syndrome in a Korean population (2008), Diabet. Med., 25, 469-475.
[Andre 2007] Andre, P.; Balkau, B.; Vol, S.; Charles, M.A.; Eschwege, E.; Eschwege, E. gamma-Glutamyltransferase activity and development of the metabolic syndrome (International Diabetes Federation Definition) in middle-aged men and women: Data from the Epidemiological Study on the Insulin Resistance Syndrome (DESIR) cohort (2007), Diabetes Care, 30, 2355-2361.
[Botton 2007] Botton, J.; Heude, B.; Andre, P.; Bresson, J.L.; Ducimetiere, P.; Charles, M.A.; Charles, M.A. Relationship between gamma-glutamyltransferase and fat mass in a general population of 8-17 years old children. The FLVS II study (2007), Diabetes Metab., 33, 354-359.
[Kang 2007] Kang, Y.H.; Min, H.K.; Son, S.M.; Kim, I.J.; Kim, Y.K. The association of serum gamma glutamyltransferase with components of the metabolic syndrome in the Korean adults (2007), Diabetes Res. Clin. Pract., 77, 306-313.
[Iwasaki 2008] Iwasaki, T.; Yoneda, M.; Kawasaki, S.; Fujita, K.; Nakajima, A.; Terauchi, Y. Hepatic fat content-independent association of the serum level of gamma-glutamyltransferase with visceral adiposity, but not subcutaneous adiposity (2008), Diabetes Res. Clin. Pract., 79(1), e13-e14.
[Hashimoto 2008] Hashimoto, Y.; Futamura, A. Relationship between response of gamma-glutamyltransferase to alcohol consumption and levels of fasting plasma glucose (2008), Diabetes Res. Clin. Pract., 80, 469-472.
[Lee 2008b] Lee, D.H.; Steffes, M.W.; Jacobs, D.R. Can persistent organic pollutants explain the association between serum gamma-glutamyltransferase and type 2 diabetes? (2008), Diabetologia, 51, 402-407.
[Sattar 2008] Sattar, N.; Wannamethee, S.G.; Forouhi, N.G. Novel biochemical risk factors for type 2 diabetes: pathogenic insights or prediction possibilities? (2008), Diabetologia, 51, 926-940.
[Rinck 2007] Rinck, D.; Frieling, H.; Freitag, A.; Hillemacher, T.; Bayerlein, K.; Kornhuber, J.; Bleich, S. Combinations of carbohydrate-deficient transferrin, mean corpuscular erythrocyte volume, gamma-glutamyltransferase, homocysteine and folate increase the significance of biological markers in alcohol dependent patients (2007), Drug Alcohol Depend., 89, 60-65.
[Giommarelli 2008] Giommarelli, C.; Corti, A.; Supino, R.; Favini, E.; Paolicchi, A.; Pompella, A.; Zunino, F. Cellular response to oxidative stress and ascorbic acid in melanoma cells overexpressing gamma-glutamyltransferase (2008), Eur. J. Cancer, 44, 750-759.
[Lee 2008c] Lee, D.H.; Buijsse, B.; Steffen, L.; Holtzman, J.; Luepker, R.; Jacobs, D.R. Association between serum gamma-glutamyltransferase and cardiovascular mortality varies by age: the Minnesota Heart Survey (2008), Eur. J. Cardiovasc. Prev. Rehabil., 16, 16-20.
[Bidel 2008] Bidel, S.; Silventoinen, K.; Hu, G.; Lee, D.H.; Kaprio, J.; Tuomilehto, J. Coffee consumption, serum gamma-glutamyltransferase and risk of type II diabetes (2008), Eur. J. Clin. Nutr., 62, 178-185.
[Langford 2007] Langford, M.P.; Redens, T.B.; Harris, N.R.; Lee, S.; Jain, S.K.; Reddy, S.; McVie, R. Plasma levels of cell-free apoptotic DNA ladders and gamma-glutamyltranspeptidase (GGT) in diabetic children (2007), Exp. Biol. Med., 232, 1160-1169.
[Kwiecien 2007] Kwiecien, I.; Rokita, H.; Lorenc-Koci, E.; Sokolowska, M.; Wlodek, L. The effect of modulation of gamma-glutamyl transpeptidase and nitric oxide synthase activity on GSH homeostasis in HepG2 cells (2007), Fundam. Clin. Pharmacol., 21, 95-103.
[Takigawa 2008] Takigawa, T.; Hibino, Y.; Kimura, S.; Yamauchi, H.; Wang, B.; Wang, D.; Ogino, K. Association between serum gamma-glutamyltransferase and oxidative stress related factors (2008), Hepatogastroenterology, 55, 50-53.
[Fraser 2007b] Fraser, A.; Ebrahim, S.; Smith, G.D.; Lawlor, D.A. A comparison of associations of alanine aminotransferase and gamma-glutamyltransferase with fasting glucose, fasting insulin, and glycated hemoglobin in women with and without diabetes (2007), Hepatology, 46, 158-165.
[Hu 2008] Hu, G.; Tuomilehto, J.; Pukkala, E.; Hakulinen, T.; Antikainen, R.; Vartiainen, E.; Jousilahti, P. Joint effects of coffee consumption and serum gamma-glutamyltransferase on the risk of liver cancer (2008), Hepatology, 48, 129-136.
[Heisterkamp 2008] Heisterkamp, N.; Groffen, J.; Warburton, D.; Sneddon, T.P. The human gamma-glutamyltransferase gene family (2008), Hum. Genet., 123, 321-332.
[Strasak 2008c] Strasak, A.M.; Pfeiffer, R.M.; Klenk, J.; Hilbe, W.; Oberaigner, W.; Gregory, M.; Concin, H.; Diem, G.; Pfeiffer, K.P.; Ruttmann, E.; Ulmer, H.; Ulmer, H. Prospective study of the association of gamma-glutamyltransferase with cancer incidence in women (2008), Int. J. Cancer, 123, 1902-1906.
[Emdin 2008] Emdin, M.; Passino, C.; Michelassi, C.; Donato, L.; Pompella, A.; Paolicchi, A. Additive prognostic value of gamma-glutamyltransferase in coronary artery disease (2008), Int. J. Cardiol., 136, 80-85.
[Yavuz 2008] Yavuz, B.B.; Yavuz, B.; Halil, M.; Cankurtaran, M.; Ulger, Z.; Cankurtaran, E.S.; Aytemir, K.; Ariogul, S. Serum elevated gamma glutamyltransferase levels may be a marker for oxidative stress in Alzheimers disease (2008), Int. Psychogeriatr., 20, 815-823.
[Corti 2008] Corti, A.; Franzini, M.; Casini, A.F.; Paolicchi, A.; Pompella, A. Vitamin C supply to bronchial epithelial cells linked to glutathione availability in elf--a role for secreted gamma-glutamyltransferase? (2008), J. Cyst. Fibros., 7, 174-178.
[Bozbas 2008] Bozbas, H.; Yildirir, A.; Demir, O.; Cakmak, A.; Karacaglar, E.; Yilmaz, M.; Eroglu, S.; Pirat, B.; Ozin, B.; Muderrisoglu, H. Serum gamma-glutamyltransferase activity is increased in patients with calcific aortic valve stenosis (2008), J. Heart Valve Dis., 17, 371-375.
[Caliskan 2007] Caliskan, M.; Erdogan, D.; Gullu, H.; Ciftci, O.; Yildirim, I.; Baycan, S.; Yildirir, A.; Muderrisoglu, H. Association between serum gamma-glutamyltransferase levels and coronary microvascular function in hypertensive patients (2007), J. Hypertens., 25, 2497-2503.
[Bergmann 2007] Bergmann, J.F.; Vrolijk, J.M.; van der Schaar, P.; Vroom, B.; van Hoek, B.; van der Sluys Veer, A.; de Vries, R.A.; Verhey, E.; Hansen, B.E.; Brouwer, J.T.; Janssen, H.L.; Schalm, S.W.; de Knegt, R.J. gamma-Glutamyltransferase and rapid virological response as predictors of successful treatment with experimental or standard peginterferon-alpha-2b in chronic hepatitis C non-responders (2007), Liver Int., 27, 1217-1225.
[Harasymiw 2007] Harasymiw, J.; Bean, P. The early detection of alcohol consumption (EDAC) test shows better performance than gamma-glutamyltransferase (GGT) to detect heavy drinking in a large population of males and females (2007), Med. Sci. Monit., 13, PI19-PI24.
[Kim 2007] Kim, J.A.; Kim, S.M.; Yoon, D. The relationship between gamma-glutamyltransferase and adiponectin in nonalcoholic women (2007), Metab. Clin. Exp., 56, 578-582.
[Saijo 2008] Saijo, Y.; Utsugi, M.; Yoshioka, E.; Horikawa, N.; Sato, T.; Gong, Y.; Kishi, R. The relationship of gamma-glutamyltransferase to C-reactive protein and arterial stiffness (2008), Nutr. Metab. Cardiovasc. Dis., 18, 211-219.
[Simao 2008] Simao, A.N.; Dichi, J.B.; Barbosa, D.S.; Cecchini, R.; Dichi, I. Influence of uric acid and gamma-glutamyltransferase on total antioxidant capacity and oxidative stress in patients with metabolic syndrome (2008), Nutrition, 24, 675-681.
[Trachtenberg 2008] Trachtenberg, F.; Barregard, L.; McKinlay, S. The influence of urinary flow rate in children on excretion of markers used for assessment of renal damage: albumin, gamma-glutamyl transpeptidase, N-acetyl-beta-D-glucosaminidase, and alpha1-microglobulin (2008), Pediatr. Nephrol., 23, 445-456.
[Puukka 2007] Puukka, K.; Hietala, J.; Koivisto, H.; Anttila, P.; Bloigu, R.; Niemelae, O. Obesity and the clinical use of serum GGT activity as a marker of heavy drinking (2007), Scand. J. Clin. Lab. Invest., 67, 480-488.
[Souza 2008] Souza, J.F.; Longui, C.A.; Miorin, L.A.; Sens, Y.A. gamma-Glutamyltransferase activity in chronic dialysis patients and renal transplant recipients with hepatitis C virus infection (2008), Transplant. Proc., 40, 1319-1323.
[Wannamethee 2008] Wannamethee, S.G.; Lennon, L.; Shaper, A.G. The value of gamma-glutamyltransferase in cardiovascular risk prediction in men without diagnosed cardiovascular disease or diabetes (2008), Atherosclerosis, 201, 168-175.
[Reuter 2009] Reuter, S.; Schnekenburger, M.; Cristofanon, S.; Buck, I.; Teiten, M.H.; Daubeuf, S.; Eifes, S.; Dicato, M.; Aggarwal, B.B.; Visvikis, A.; Diederich, M. Tumor necrosis factor alpha induces gamma-glutamyltransferase expression via nuclear factor-kappaB in cooperation with Sp1 (2009), Biochem. Pharmacol., 77, 397-411.
[Franzini 2009] Franzini, M.; Corti, A.; Fornaciari, I.; Balderi, M.; Torracca, F.; Lorenzini, E.; Baggiani, A.; Pompella, A.; Emdin, M.; Paolicchi, A. Cultured human cells release soluble gamma-glutamyltransferase complexes corresponding to the plasma b-GGT (2009), Biomarkers, 14, 486-492.
[Demircan 2009] Demircan, S.; Yazici, M.; Durna, K.; Kilicaslan, F.; Demir, S.; Pinar, M.; Gulel, O. The importance of gamma-glutamyltransferase activity in patients with coronary artery disease (2009), Clin. Cardiol., 32, 220-225.
[Giommarelli 2009] Giommarelli, C.; Corti, A.; Supino, R.; Favini, E.; Paolicchi, A.; Pompella, A.; Zunino, F. Gamma-glutamyltransferase-dependent resistance to arsenic trioxide in melanoma cells and cellular sensitization by ascorbic acid (2009), Free Radic. Biol. Med., 46, 1516-1526.
[Claessen 2010] Claessen, H.; Brenner, H.; Drath, C.; Arndt, V. Gamma-glutamyltransferase and disability pension: a cohort study of construction workers in Germany (2010), Hepatology, 51, 482-490.
[King 2009] King, J.B.; West, M.B.; Cook, P.F.; Hanigan, M.H. A novel, species-specific class of uncompetitive inhibitors of gamma-glutamyl transpeptidase (2009), J. Biol. Chem., 284, 9059-9065.
[Corti 2009] Corti, A.; Duarte, T.L.; Giommarelli, C.; De Tata, V.; Paolicchi, A.; Jones, G.D.; Pompella, A. Membrane gamma-glutamyl transferase activity promotes iron-dependent oxidative DNA damage in melanoma cells (2009), Mutat. Res., 669, 112-121.
[Wickham 2011] Wickham, S.; West, M.; Cook, P.; Hanigan, M. Gamma-glutamyl compounds: Substrate specificity of gamma-glutamyl transpeptidase enzymes (2011), Anal. Biochem., 414, 208-214.
[West 2011] West, M.B.; Wickham, S.; Quinalty, L.M.; Pavlovicz, R.E.; Li, C.; Hanigan, M.H. Autocatalytic cleavage of human gamma-glutamyl transpeptidase is highly dependent on N-glycosylation at asparagine 95 (2011), J. Biol. Chem., 286, 28876-28888.
[Balakrishna 2014a] Balakrishna, S.; Prabhune, A. Gamma-glutamyl transferases: A structural, mechanistic and physiological perspective (2014), Front. Biol., 9, 51-65.
[Hanigan 2015] Hanigan, M.H.; Gillies, E.M.; Wickham, S.; Wakeham, N.; Wirsig-Wiechmann, C.R. Immunolabeling of gamma-glutamyl transferase 5 in normal human tissues reveals that expression and localization differ from gamma-glutamyl transferase 1 (2015), Histochem. Cell Biol., 143, 505-515.
[Fornaciari 2014] Fornaciari, I.; Fierabracci, V.; Corti, A.; Aziz Elawadi, H.; Lorenzini, E.; Emdin, M.; Paolicchi, A.; Franzini, M. Gamma-glutamyltransferase fractions in human plasma and bile: characteristic and biogenesis (2014), PLoS ONE, 9, e88532.
[Wisnewski 2016] Wisnewski, A.V.; Liu, J.; Nassar, A.F. In vitro cleavage of diisocyanate-glutathione conjugates by human gamma-glutamyl transpeptidase-1 (2016), Xenobiotica, 46, 726-732.
[Kamiyama 2016] Kamiyama, A.; Nakajima, M.; Han, L.; Wada, K.; Mizutani, M.; Tabuchi, Y.; Kojima-Yuasa, A.; Matsui-Yuasa, I.; Suzuki, H.; Fukuyama, K.; Watanabe, B.; Hiratake, J. Phosphonate-based irreversible inhibitors of human gamma-glutamyl transpeptidase (GGT). GGsTop is a non-toxic and highly selective inhibitor with critical electrostatic interaction with an active-site residue Lys562 for enhanced inhibitory activity (2016), Bioorg. Med. Chem., 24, 5340-5352 .
[Watanabe 2017] Watanabe, B.; Tabuchi, Y.; Wada, K.; Hiratake, J. Synthesis and evaluation of the inhibitory activity of the four stereoisomers of the potent and selective human gamma-glutamyl transpeptidase inhibitor GGsTop (2017), Bioorg. Med. Chem. Lett., 27, 4920-4924 .
[Milito 2019] Milito, A.; Brancaccio, M.; Lisurek, M.; Masullo, M.; Palumbo, A.; Castellano, I. Probing the interactions of sulfur-containing histidine compounds with human gamma-glutamyl transpeptidase (2019), Mar. Drugs, 17, 650 .